A drug

Properties:
* Formula: C114H182N27O28S2
* Exact mass: 2441.3089
* Mol weight: 2442.96
* Type: Peptide Modified peptide
* Sequence: DTHFPCIKFE PRSKGCK

Efficacy:
* Polycythemia vera treatment

Targets:
* HAMP

Pathways of the targets:
* Hormone signaling (hsa04081)
* TGF-beta signaling pathway (hsa04350)

The drug described above: Rusfertide (USAN)
KEGG drug D12064

Comment:
* Treatment of iron overload diseases
* Chemical structure group: DG03156

Cross-references:
* CAS: 1628323-80-7
* PubChem: 497620477
